frem1a (ZFIN:ZDB-GENE-081119-1)
GO-CAM causal activity model. Organism: Danio rerio.

Annotated activities:
- frem1a acts causally upstream of or within fin development [mutant phenotype: PMID 9007245]
- frem1a acts causally upstream of or within fin morphogenesis [mutant phenotype: PMID 20419147]